Atpaf1 (MGI:MGI:2180560)
Organism: Mus musculus
Type: Gene Ontology causal activity model

Annotated activities:
- Atpaf1 has no recorded molecular function [no data found: GO_REF:0000015]
Other statements:
- Atpaf1 (located in mitochondrion) [high throughput direct assay: PMID 18614015]